Relations of Homo sapiens PDE3B in Comparative Toxicogenomics Database, through Pathway Commons
This database curates links between chemicals and genes. Its gene-to-gene pairs are inferred by rule, often only because both genes are linked to the same chemical, so the cited papers may not show a direct effect.

PDE3B has its expression controlled by NOG [PMID 27188386].
PDE3B is affected by 17beta-estradiol [PMID 19429434]; 4,4'-sulfonyldiphenol [PMID 34186270]; Bisphenol B [PMID 34186270]; Copper [PMID 20971185]; N(alpha)-methyl-L-tryptophan [PMID 31054353]; acrylamide [PMID 32763439]; aflatoxin B1 [PMID 27153756]; aflatoxin M1 [PMID 30928695]; all-trans-retinoic acid [PMID 33167477]; alpha phellandrene [PMID 25075043]; aristolochic acid A [PMID 33212167]; benzo[a]pyrene [PMID 27901495]; bisphenol A [PMID 34186270, 35628146]; bisphenol F [PMID 34186270]; butanal [PMID 26079696]; butyric acid [PMID 34581912]; cadmium atom [PMID 35301059]; caffeine [PMID 35688186]; cinnamaldehyde [PMID 19524605]; cyclosporin A [PMID 25562108, 27989131]; dicrotophos [PMID 28302478]; dorsomorphin [PMID 27188386]; entinostat [PMID 26272509, 27188386]; ethyl methanesulfonate [PMID 23649840]; formaldehyde [PMID 23649840].
PDE3B is affected by methyl methanesulfonate [PMID 23649840]; methylmercury chloride [PMID 28001369]; nickel atom [PMID 24768652]; ozone [PMID 35430440]; perfluorononanoic acid [PMID 32588087]; perfluorooctane-1-sulfonic acid [PMID 27153767]; raloxifene hydrochloride [PMID 19429434]; roflumilast [PMID 15901792]; sunitinib [PMID 31533062]; triclosan [PMID 30510588]; valproic acid [PMID 23179753, 25979313, 27188386, 29154799]; zearalenone [PMID 36828454].